A pathway in Homo sapiens.

Steps of the pathway (the order is not curated; it follows the arrows of the diagram):
1. aripiprazole => dehydroaripiprazole (catalysed by CYP2D6; XMetDB XMETDB172)
2. aripiprazole -> Product (catalysed by CYP3A43)

Gene products (2): CYP2D6, CYP3A43

Small molecules: aripiprazole, dehydroaripiprazole, Product

Pathway name: Aripiprazole metabolic pathway
Homo sapiens pathway, WikiPathways WP2640
Classified as: phase I biotransformation pathway via cytochrome P450; xenobiotic metabolic pathway

The CYP P450 metabolism of aripiprazole has been studied and described in several papers (like the one in the bibliography), except for the original primary literature describing the experiments and the exact metabolite structures. The two CYPs are said to be involved in N-dealkylation and dehydrogenation.

Notes on components:
- dehydroaripiprazole: Also known as OPC14857.
Literature for components:
- dehydroaripiprazole: PMID 15770075
References:
- Molden E et al. (2006) Pharmacokinetic variability of aripiprazole and the active metabolite dehydroaripiprazole in psychiatric patients. Ther Drug Monit. PMID 17164689
- Argo TR et al. (2004) Aripiprazole, a novel atypical antipsychotic drug. Pharmacotherapy. PMID 14998222
- Kubo M et al. (2005) Influence of itraconazole co-administration and CYP2D6 genotype on the pharmacokinetics of the new antipsychotic ARIPIPRAZOLE. Drug Metab Pharmacokinet. PMID 15770075
- Swainston Harrison T et al. (2004) Aripiprazole: a review of its use in schizophrenia and schizoaffective disorder. Drugs. PMID 15257633
- Spina E et al. (2007) Metabolic drug interactions with newer antipsychotics: a comparative review. Basic Clin Pharmacol Toxicol. PMID 17214606